Xylene degradation

38 reactions in ModelSEED biochemistry, ordered through shared intermediates.

1. acetaldehyde:NAD+ oxidoreductase (CoA-acetylating) (rxn00171): NAD + CoA + Acetaldehyde <=> NADH + Acetyl-CoA + H+. EC 1.2.1.10; dG'0 -4.9 +/- 0.6 kcal/mol (openTECR)
2. 4-hydroxy-2-oxopentanoate pyruvate-lyase (acetaldehyde-forming) (rxn00540): Pyruvate + Acetaldehyde <=> 4-Hydroxy-2-oxovalerate. EC 4.1.3.39; dG'0 -2.4 +/- 0.5 kcal/mol (eQuilibrator)
3. R02601 (rxn01893): H2O + Oxopent-4-enoate <=> 4-Hydroxy-2-oxovalerate. EC 4.2.1.80; dG'0 -5.1 +/- 0.5 kcal/mol (eQuilibrator)
4. R05266 (rxn03578): NADH + O2 + H+ + p-Cymene => H2O + NAD + p-Cumic alcohol. EC 1.14.13.-
5. p-cumic alcohol:NAD+ oxidoreductase (rxn03547): NAD + p-Cumic alcohol <=> NADH + H+ + Cuminaldehyde. EC 1.1.1.90, 1.1.1.M33; dG'0 6.9 +/- 0.3 kcal/mol (eQuilibrator)
6. p-cumic aldehyde:NAD+ oxidoreductase (rxn03550): H2O + NAD + Cuminaldehyde => NADH + 2 H+ + p-Cumate. EC 1.2.1.29; dG'0 -8.6 +/- 0.4 kcal/mol (eQuilibrator)
7. R05247 (rxn03561): NADH + O2 + H+ + p-Cumate => NAD + cis-2,3-Dihydroxy-2,3-dihydro-p-cumate. EC 1.13.11.-, 1.14.12.-, 1.14.12.25
8. cis-2,3-dihydroxy-2,3-dihydro-p-cumate:NAD+ oxidoreductase (rxn03555): NAD + cis-2,3-Dihydroxy-2,3-dihydro-p-cumate <=> NADH + H+ + 2,3-Dihydroxy-p-cumate. EC 1.3.1.58
9. R05248 (rxn03562): O2 + 2,3-Dihydroxy-p-cumate => H+ + 2-Hydroxy-3-carboxy-6-oxo-7-methylocta-2,4-dienoate. EC 1.13.11.-
10. 2-Hydroxy-3-carboxy-6-oxo-7-methylocta-2,4-dienoate carboxy-lyase (rxn03678): H+ + 2-Hydroxy-3-carboxy-6-oxo-7-methylocta-2,4-dienoate => CO2 + 2-Hydroxy-6-oxo-7-methylocta-2,4-dienoate. EC 4.1.1.-
11. 2-Hydroxy-6-oxo-7-methylocta-2,4-dienoate acylhydrolase (rxn03665): H2O + 2-Hydroxy-6-oxo-7-methylocta-2,4-dienoate => H+ + Oxopent-4-enoate + Isobutyrate. EC 3.7.1.-; dG'0 -12.3 +/- 0.6 kcal/mol (eQuilibrator)
12. R05288 (rxn03600): NADH + O2 + H+ + p-Xylene => H2O + NAD + 4-Tolylcarbinol. EC 1.14.15.-
13. 4-Methylbenzyl alcohol:NAD+ oxidoreductase (rxn03594): NAD + 4-Tolylcarbinol <=> NADH + H+ + p-Tolualdehyde. EC 1.1.1.90; dG'0 6.9 +/- 0.3 kcal/mol (eQuilibrator)
14. p-Methylbenzaldehyde:NADP+ oxidoreductase (rxn03601): H2O + NADP + p-Tolualdehyde => NADPH + 2 H+ + Toluate. EC 1.2.1.28, 1.2.1.7; dG'0 -8.6 +/- 0.4 kcal/mol (eQuilibrator)
15. R05290 (rxn03602): NADH + O2 + H+ + Toluate => NAD + 4-Methylcyclohexa-3,5-diene-1,2-cis-diol-1-carboxylic acid. EC 1.14.12.-
16. cis-1,2-Dihydroxy-4-methylcyclohexa-3,5-diene-1-carboxylate:NAD+ oxidoreductase (decarboxylating) (rxn03604): NAD + 4-Methylcyclohexa-3,5-diene-1,2-cis-diol-1-carboxylic acid => NADH + CO2 + 4-Methylcatechol. EC 1.3.1.67
17. 4-Methylcatechol:oxygen 2,3-oxidoreductase(decyclizing) (rxn03607): O2 + 4-Methylcatechol => H+ + 2-Hydroxy-5-methyl-cis,cis-muconic semialdehyde. EC 1.13.11.2
18. 2-hydroxy-5-methyl-cis,cis-muconic semialdehyde:NAD+ 6-oxidoreductase (rxn03654): H2O + NAD + 2-Hydroxy-5-methyl-cis,cis-muconic semialdehyde => NADH + 2 H+ + 2-Hydroxy-5-methyl-cis,cis-muconate. EC 1.2.1.32; dG'0 -8.9 +/- 0.4 kcal/mol (eQuilibrator)
19. 2-Hydroxy-5-methyl-cis,cis-muconate 2-Oxo-5-methyl-cis-muconate isomerase (rxn03690): 2-Hydroxy-5-methyl-cis,cis-muconate <=> 2-Oxo-5-methyl-cis-muconate. EC 5.3.2.-; dG'0 -3.0 +/- 0.4 kcal/mol (eQuilibrator)
20. 2-Oxo-5-methyl-cis-muconate carboxy-lyase (rxn03675): H+ + 2-Oxo-5-methyl-cis-muconate => CO2 + 2-Hydroxy-cis-hex-2,4-dienoate. EC 4.1.1.77
21. 4-Hydroxy-2-oxohexanoate hydro-lyase (rxn04095): H2O + 2-Hydroxy-cis-hex-2,4-dienoate <=> 4-Hydroxy-2-oxohexanoate. EC 4.2.1.80; dG'0 -4.4 +/- 0.5 kcal/mol (eQuilibrator)
22. R05298 (rxn03610): Pyruvate + Propanal <=> 4-Hydroxy-2-oxohexanoate. EC 4.1.3.-, 4.1.3.39, 4.1.3.43; dG'0 -2.7 +/- 0.3 kcal/mol (eQuilibrator)
23. R05442 (rxn03742): NADH + O2 + H+ + o-Xylene => H2O + NAD + 2-Methylbenzyl alcohol. EC 1.14.15.-
24. R05348 (rxn03650): NAD + 2-Methylbenzyl alcohol <=> NADH + H+ + o-Tolualdehyde. EC 1.1.1.90; dG'0 6.9 +/- 0.3 kcal/mol (eQuilibrator)
25. R05663 (rxn03934): H2O + NADP + o-Tolualdehyde => NADPH + 2 H+ + o-Toluate. EC 1.2.1.28, 1.2.1.7; dG'0 -8.6 +/- 0.4 kcal/mol (eQuilibrator)
26. R05428 (rxn03728): NADH + O2 + H+ + o-Toluate => NAD + 1,2-Dihydroxy-6-methylcyclohexa-3,5-dienecarboxylate. EC 1.14.12.-
27. 1,2-Dihydroxy-6-methylcyclohexa-3,5-dienecarboxylate:NAD+ oxidoreductase (decarboxylating) (rxn03625): NAD + 1,2-Dihydroxy-6-methylcyclohexa-3,5-dienecarboxylate => NADH + CO2 + 3-Methylcatechol. EC 1.3.1.68
28. 3-Methylcatechol:oxygen 2,3-oxidoreductase(decyclizing) (rxn02861): O2 + 3-Methylcatechol => H+ + 2-Hydroxy-6-oxo-hept-2,4-dienoate. EC 1.13.11.2
29. R05138 (rxn03486): H2O + 2-Hydroxy-6-oxo-hept-2,4-dienoate => Acetate + H+ + Oxopent-4-enoate. EC 3.7.1.-; dG'0 -13.9 +/- 0.5 kcal/mol (eQuilibrator)
30. R05443 (rxn03743): NADH + O2 + H+ + m-Xylene => H2O + NAD + 3-methylbenzylalcohol. EC 1.14.15.-
31. R05347 (rxn03649): NAD + 3-methylbenzylalcohol <=> NADH + H+ + m-Tolualdehyde. EC 1.1.1.90; dG'0 6.9 +/- 0.3 kcal/mol (eQuilibrator)
32. R05664 (rxn03935): H2O + NADP + m-Tolualdehyde => NADPH + 2 H+ + m-toluate. EC 1.2.1.28, 1.2.1.7; dG'0 -8.6 +/- 0.4 kcal/mol (eQuilibrator)
33. R05665 (rxn03936): NADH + O2 + H+ + m-toluate => NAD + 1,2-Dihydroxy-3-methylcyclohexa-3,5-dienecarboxylate. EC 1.14.12.-
34. 1,6-dihydroxy-5-methylcyclohexa-2,4-dienecarboxylate:NAD+ oxidoreductase (decarboxylating) (rxn03620): NAD + 1,2-Dihydroxy-3-methylcyclohexa-3,5-dienecarboxylate => NADH + CO2 + 3-Methylcatechol. EC 1.3.1.-
35. propanal:NAD+ oxidoreductase (CoA-acylating) (rxn09944): NAD + CoA + Propanal <=> NADH + H+ + Propionyl-CoA. EC 1.2.1.-, 1.2.1.87
36. R05291 (rxn03603): NADPH + O2 + H+ + Toluate => NADP + 4-Methylcyclohexa-3,5-diene-1,2-cis-diol-1-carboxylic acid. EC 1.14.12.-
37. cis-1,2-Dihydroxy-4-methylcyclohexa-3,5-diene-1-carboxylate:NADP+ oxidoreductase (decarboxylating) (rxn03605): NADP + 4-Methylcyclohexa-3,5-diene-1,2-cis-diol-1-carboxylic acid => NADPH + CO2 + 4-Methylcatechol. EC 1.3.1.67
38. 2-Hydroxy-5-methyl-cis,cis-muconic-semialdehyde formylhydrolase (rxn04096): H2O + 2-Hydroxy-5-methyl-cis,cis-muconic semialdehyde => Formate + H+ + 2-Hydroxy-cis-hex-2,4-dienoate. EC 3.7.1.9; dG'0 -9.8 +/- 0.6 kcal/mol (eQuilibrator)

Contained in: Degradation of aromatic compounds